JWS Online model kouril4

Theresa Kouril,1,2 Johann J. Eicher,2 Bettina Siebers1 and Jacky L. Snoep2,3,4,*
1Molecular Enzyme Technology and Biochemistry (MEB), BiofilmCentre, Faculty of Chemistry, University of Duisburg-Essen, Duisburg, Germany; 2Department of Biochemistry, Stellenbosch University, Private Bag X1, Matieland 7602, South Africa; 3Molecular Cell Physiology, Vrije Universiteit Amsterdam, Amsterdam, The Netherlands; 4MIB, University of Manchester, Manchester, UK.
In (hyper)thermophilic organisms metabolic processes have to be adapted to function optimally at high temperature. We compared the gluconeogenetic conversion of 3-phosphoglycerate via 1,3-bisphosphoglycerate to glyceraldehyde-3-phosphate at 30 C and at 70 C. At 30 C it was possible to produce 1,3-bisphosphoglycerate from 3-phosphoglycerate, but at 70 C, 1,3- bisphosphoglycerate was dephosphorylated rapidly to 3-phosphoglycerate, effectively turning the phosphoglycerate kinase into a futile cycle. When phosphoglycerate kinase was incubated together with glyceraldehyde 3-phosphate dehydrogenase it was possible to convert 3-phosphoglycerate to glyceraldehyde 3-phosphate, both at 30 C and at 70 C, however, at 70 C only low concentrations of product were observed due to thermal instability of glyceraldehyde 3-phosphate. Thus, thermolabile intermediates challenge central metabolic reactions and require special adaptation strategies for life at high temperature.
Microbiology
| Simulation | |
|---|---|
| kouril2017_Fig1a |

| Name | Definition |
|---|
| Id | Name | Spatial dimensions | Size | |
|---|---|---|---|---|
| default | — | 0.0 | 1.0 |
| Id | Name | Initial quantity | Compartment | Fixed | |
|---|---|---|---|---|---|
| ADP | — | 0.0 | default | ✘ | |
| ATP | — | 10.0 | default | ✘ | |
| BPG | — | 0.0 | default | ✘ | |
| P3G | — | 4.0 | default | ✘ | |
| pep | — | 5.0 | default | ✘ | |
| pyr | — | 0.0 | default | ✘ |

| Definition |
|---|
| Id | Name | Objective coefficient | Reaction Equation and Kinetic Law | Flux bounds | |
|---|---|---|---|---|---|
| v1 | — | ATP + P3G = ADP + BPG -(VmPGK * (KeqPGK * BPG * ADP - ATP * P3G)) / (KmPGKATP * KmPGKP3G * (1 + ADP / KmPGKADP + ATP / KmPGKATP) * (1 + BPG / KmPGKBPG + P3G / KmPGKP3G)) | |||
| v2 | — | ADP + pep = ATP + pyr kPK * ADP * pep |
| Id | Value | |
|---|---|---|
| KeqPGK | 3200.0 | |
| KmPGKADP | 0.2 | |
| KmPGKATP | 0.3 | |
| KmPGKBPG | 0.003 | |
| KmPGKP3G | 0.53 | |
| VmPGK | 4.61 | |
| kPK | 50.0 |
| Id | Value | Reaction |
|---|
| Definition |
|---|
| Definition |
|---|
| Definition |
|---|
| Definition |
|---|
| Trigger | Assignments |
|---|